Mevalonate Pathway (SMP0121055, PW122323)

Organism: Homo sapiens
Category: Metabolite Pathway / Metabolic

Summary
The Mevalonate Pathway is a necessary pathway that occurs in archaea, eukaryotes and select bacteria. It has mainly been studied with regard to cholesterol biosynthesis and how it relates to cardiovascular disease in humans, but has recently garnered attention for its many other essential roles within human pathology. The pathway begins in the cytoplasm with acetyl-CoA and acetoacetyl-CoA, which interact with acetyl-CoA acetyltransferase, coenzyme A and water to synthesize hydroxymethylglutaryl-CoA synthase. In turn, this synthase teams up with coenzyme A and a hydrogen ion in the endoplasmic reticulum to create 3-hydroxy-3-methylglutaryl-CoA. 3-Hydroxy-3-methylglutaryl-CoA then pairs with 2NADPH, 2 hydrogen ions and is catalyzed by 3-hydroxy-3-methylglutaryl-coenzyme A reductase to produce (R)-mevalonate, also producing byproducts CoA and NADP. Exiting the endoplasmic reticulum, and entering the peroxisome, (R)-mevalonate uses the help of ATP and mevalonate kinase to create mevalonic acid (5P). This piece is especially important to the human species as decreased activity of the enzyme mevalonate kinase has been found to be a direct link to two auto-inflammatory disorders: MVA and HIDS. Using phosphomevalonate kinase and ATP, the pathway re-enters the cytoplasm and mevalonic acid (5P) converts to (R)-mevalonic acid-5-pyrophosphate and ADP. (R)-mevalonic acid-5-pyrophosphate, ATP and diphosphomevalonate decarboxylase work together to create phosphate, carbon dioxide, ADP and isopentenyl pyrophosphate. Re-entering the peroxisome, isopentenyl diphosphate delta isomerase 1 is waiting to propel isopentenyl pyrophosphate into dimethylallylpyrophosphate. This pushes the pathway back into the cytoplasm, where another isopentenyl pyrophosphate molecule and the enzyme farnesyl pyrophosphate synthase create pyrophosphate and geranyl-PP. Yet another isopentenyl pyrophosphate molecules works with farnesyl pyrophosphate synthase to produce pyrophosphate and farnesyl pyrophosphate. Now in the endoplasmic reticulum membrane, 2 farnesyl pyrophosphate molecules with the help of NADPH and a hydrogen ion catalyze with squalene synthase and create squalene. This is an important first step in the specific hepatic cholesterol pathway. Remaining in the endoplasmic reticulum membrane, squalene, FMNH, oxygen and squalene monooxygenase synthesize (S)-2,3-epoxysqualene. This comes along with the byproducts of flavin mononucleotide, a hydrogen ion and water. In the final reaction within this pathway, lanesterol synthase converts (S)-2,3-epoxysqualene to lanosterin. Not pictured in this pathway, lanosterin will eventually be converted to cholesterol, an important part of many functions in the human body.

Reactions
1. 2 Acetyl-CoA <=> Acetoacetyl-CoA + Coenzyme A; enzyme: Acetyl-CoA acetyltransferase, mitochondrial (ACAT1); in Mitochondrion
2. Water + Acetoacetyl-CoA + Acetyl-CoA => Hydrogen Ion + 3-Hydroxy-3-methylglutaryl-CoA + Coenzyme A; enzyme: Hydroxymethylglutaryl-CoA synthase, cytoplasmic (HMGCS1); EC 2.3.3.10; in Cytoplasm
3. 2 NADPH + 3-Hydroxy-3-methylglutaryl-CoA + 2 Hydrogen Ion => (R)-mevalonate + Coenzyme A + 2 NADP; enzyme: 3-hydroxy-3-methylglutaryl-coenzyme A reductase (HMGCR); EC 1.1.1.34; in Endoplasmic Reticulum Membrane
4. Adenosine triphosphate + (R)-mevalonate => Hydrogen Ion + Mevalonic acid-5P + Adenosine diphosphate; enzyme: Mevalonate kinase (MVK); EC 2.7.1.36; in Cytoplasm
5. Adenosine triphosphate + Mevalonic acid-5P => Adenosine diphosphate + (R)-Mevalonic acid-5-pyrophosphate; enzyme: Phosphomevalonate kinase (PMVK); EC 2.7.4.2; in Cytosol
6. Adenosine triphosphate + (R)-Mevalonic acid-5-pyrophosphate => Phosphate + Adenosine diphosphate + Carbon dioxide + Isopentenyl pyrophosphate; enzyme: Diphosphomevalonate decarboxylase (MVD); EC 4.1.1.33; in Cytosol
7. Isopentenyl pyrophosphate <=> Dimethylallylpyrophosphate; enzyme: Isopentenyl-diphosphate Delta-isomerase 1 (IDI1); EC 5.3.3.2; in Peroxisome
8. Dimethylallylpyrophosphate + Isopentenyl pyrophosphate => Geranyl-PP + Pyrophosphate; enzyme: Farnesyl pyrophosphate synthase (FDPS); EC 2.5.1.10; in Cytoplasm
9. Isopentenyl pyrophosphate + Geranyl-PP => Farnesyl pyrophosphate + Pyrophosphate; enzyme: Farnesyl pyrophosphate synthase (FDPS); in Cytoplasm
10. 2 Farnesyl pyrophosphate + Hydrogen Ion + NADPH => Squalene + NADP + 2 Pyrophosphate; enzyme: Squalene synthase (FDFT1); in Endoplasmic Reticulum
11. Oxygen + Squalene + FMNH2 => Water + Flavin Mononucleotide + (S)-2,3-Epoxysqualene + Hydrogen Ion; enzyme: Squalene monooxygenase (SQLE); in Endoplasmic Reticulum Membrane
12. (S)-2,3-Epoxysqualene => Lanosterol; enzyme: Lanosterol synthase (LSS); EC 5.4.99.7; in Endoplasmic Reticulum Membrane

Linked pathways
Glycolysis (SMP0000040) via Acetyl-CoA

Proteins
Squalene monooxygenase (SQLE, Q14534); Acetyl-CoA acetyltransferase, mitochondrial (ACAT1, P24752); Squalene synthase (FDFT1, P37268); Lanosterol synthase (LSS, P48449); Farnesyl pyrophosphate synthase (FDPS, P14324); Mevalonate kinase (MVK, Q03426); Isopentenyl-diphosphate Delta-isomerase 1 (IDI1, Q13907); Phosphomevalonate kinase (PMVK, Q15126); Diphosphomevalonate decarboxylase (MVD, P53602); 3-hydroxy-3-methylglutaryl-coenzyme A reductase (HMGCR, P04035); Hydroxymethylglutaryl-CoA synthase, cytoplasmic (HMGCS1, Q01581)

Metabolites
(R)-Mevalonic acid-5-pyrophosphate; (R)-mevalonate; (S)-2,3-Epoxysqualene; 3-Hydroxy-3-methylglutaryl-CoA; Acetoacetyl-CoA; Acetyl-CoA; Adenosine diphosphate; Adenosine triphosphate; Carbon dioxide; Coenzyme A; Dimethylallylpyrophosphate; FMNH2; Farnesyl pyrophosphate; Flavin Mononucleotide; Geranyl-PP; Hydrogen Ion; Isopentenyl pyrophosphate; Lanosterol; Mevalonic acid-5P; NADP; NADPH; Oxygen; Phosphate; Pyrophosphate; Squalene; Water

References
PMID 23696639, PMID 26758953, PMID 1979337, PMID 1684944, PMID 14702039, PMID 1358203, PMID 7913309, PMID 22989091